Terpenoid biosynthesis in Santalum album (Indian sandalwood)

Class: Secondary metabolite biosynthesis

Member: (+)-alpha-terpineol synthase, gene MonoTPS1, UniProt F6M8I0, EC 4.2.3.112, 4.2.3.16, 4.2.3.-
  (2E,6E)-farnesyl diphosphate => beta-bisabolene + diphosphate [RHEA:68528] PMID:18541135
  (2E)-geranyl diphosphate + H2O => (R)-alpha-terpineol + diphosphate [RHEA:32555] PMID:18541135
  (2E)-geranyl diphosphate => (4S)-limonene + diphosphate [RHEA:12869] PMID:18541135
  Cofactors: Mg(2+), Mn(2+)
  Function: Monoterpene synthase which catalyzes the conversion of (2E)-geranyl diphosphate (GPP) to (R)-alpha-terpineol and (4S)-limonene, as well as small quantities of linalool, myrcene, (-)-alpha-pinene, (+)-sabinene and geraniol (PubMed:18541135). To a lower extent, catalyzes the conversion of (2E,6E)-farnesyl diphosphate (FPP) to beta-bisabolene (PubMed:18541135).
  Evidence for the pathway: experimental (PMID:18541135)
